MARK3
Type: protein
Organism: Homo sapiens
Identifier: P27448
Protein name: MAP/microtubule affinity-regulating kinase 3

Targets:
MARK3 up-regulates the activity of ARHGEF2 by phosphorylation at Ser151. PMID 29089450
MARK3 up-regulates the activity of CDC25B by phosphorylation at Ser323. PMID 35017636
MARK3 down-regulates the activity of CDC25B by phosphorylation at Ser323. PMID 35017636
MARK3 down-regulates the activity of CDC25C by phosphorylation at Ser216. PMID 9543386
MARK3 down-regulates the activity of KSR1 by phosphorylation at Ser406. PMID 22206009
MARK3 down-regulates the activity of TNK1 by phosphorylation at Ser502. PMID 34504101